Relations of Homo sapiens UGT2B15 in Comparative Toxicogenomics Database, through Pathway Commons
Gene-to-gene relations here were derived automatically, often by joining two papers through a shared chemical. They need not mean that one gene acts on the other.

UGT2B15 catalyses a step that follows the step catalysed by AKR1C3 [PMID 7835232, 8399210, 16690804, 19010312, 20036328]; ALPP [PMID 1495895, 7835232]; CYP11B2 [PMID 7835232, 12783697]; CYP1A1 [PMID 7835232, 19666078]; CYP1A2 [PMID 7574722, 7835232, 9241656, 15155549, 19666078, 34334558]; CYP1B1 [PMID 7574722, 7835232, 19666078]; CYP2A6 [PMID 7574722, 7835232, 10616189, 11376561, 11393269, 11927840 and 4 more]; CYP2B6 [PMID 9241656, 15155549, 23850985]; CYP2C19 [PMID 7835232, 9241656, 15155549, 23850985]; CYP2C9 [PMID 7835232, 23850985]; CYP2E1 [PMID 9241656, 15155549]; HSD17B3 [PMID 7835232, 17071532, 17158782]; HSD3B1 [PMID 7835232, 16054388]; SLC22A1 [PMID 7835232, 24947867]; SLC22A6 [PMID 12388633, 15843492]; SLC22A9 [PMID 12388633, 15843492]; SLCO1A2 [PMID 7835232, 24947867]; SLCO1B1 [PMID 7835232, 24947867]; SLCO1B3 [PMID 7835232, 24947867, 27989701]; SLCO2A1 [PMID 7835232, 24947867]; SLCO2B1 [PMID 7835232, 24947867]; SLCO3A1 [PMID 7835232, 28887287]; SLCO5A1 [PMID 7835232, 24947867].
UGT2B15 changes the state of AR [PMID 29162470, 33113465]; CASP3 [PMID 31745603, 33113465]; CETN3 [PMID 31745603, 33113465]; CRNDE [PMID 31745603, 33113465]; ESR1 [PMID 11193391, 20132880, 23567241, 29162470, 33113465]; ESR2 [PMID 11193391, 20132880, 23567241, 33113465]; ESRRG [PMID 23583298, 33113465]; FUS [PMID 31745603, 33113465]; HNRNPD [PMID 31745603, 33113465]; MMP2 [PMID 28382686, 33113465]; NCOA2 [PMID 23583298, 33113465]; PPARG [PMID 24155963, 33113465]; SHBG [PMID 25349334, 33113465].
UGT2B15 controls consumption of (S)-naringenin [PMID 7574722, 7835232, 12386133]; 1-naphthol [PMID 7574722, 7835232]; 16alpha-hydroxytestosterone [PMID 7835232]; 16beta-hydroxyestrone [PMID 7574722, 7835232]; 17beta-hydroxy-5alpha-androstan-3-one [PMID 8399210, 16690804]; 2-hydroxyestrone [PMID 7835232]; 2-naphthol [PMID 7574722, 7835232]; 4-hydroxy-17beta-estradiol [PMID 7835232]; 4-hydroxyestrone [PMID 7835232]; 4-hydroxyphenytoin [PMID 7835232]; 4-methylumbelliferone [PMID 7574722, 7835232, 12386133, 16023900, 31812603, 33290829]; 4-nitrophenol [PMID 7574722, 7835232]; 4-tert-octylphenol [PMID 28500425]; 7-hydroxyflavone [PMID 7835232]; SCH 23390 [PMID 7835232]; alizarin [PMID 7574722, 7835232]; amobarbital [PMID 15013842]; androstane-3,17-diol [PMID 7835232, 8399210, 12386133]; anthraflavic acid [PMID 7835232]; apigenin [PMID 7574722, 7835232]; baicalein [PMID 7835232]; biphenyl-4-ol [PMID 7574722, 7835232, 8399210, 28500425]; bisphenol A [PMID 18990428, 21404072, 24980262, 25547628, 26999266]; carvacrol [PMID 7835232]; chrysin [PMID 7835232].
UGT2B15 controls consumption of diclofenac [PMID 15843492]; dienestrol [PMID 7835232]; emodin [PMID 7574722, 7835232]; esculetin [PMID 7574722, 7835232]; estriol [PMID 2116769, 7835232]; eugenol [PMID 7574722, 7835232, 12386133]; ezetimibe [PMID 14977865]; galangin [PMID 7835232]; glabridin [PMID 25765239]; ibuprofen [PMID 15843492]; lorcaserin [PMID 22259019]; methoxychlor [PMID 15205390]; oxazepam [PMID 12386133]; phenol red [PMID 8399210]; phenolphthalein [PMID 7835232, 8399210]; quercetin [PMID 7835232]; quinolin-6-ol [PMID 7835232]; quinolin-8-ol [PMID 7574722, 7835232]; scopoletin [PMID 7574722, 7835232]; testosterone [PMID 7835232]; umbelliferone [PMID 7574722, 7835232].
UGT2B15 controls production of 3,17-Androstanediol glucuronide [PMID 7835232, 12386133]; 4-methylumbelliferone beta-D-glucuronide [PMID 31812603, 33290829]; 7-hydroxycoumarin O(7)-glucosiduronic acid [PMID 7574722, 7835232]; Oxazepam glucuronide [PMID 12386133]; ethylparaben [PMID 33113465]; methylparaben [PMID 33113465]; testosterone 17-glucosiduronic acid [PMID 7835232].
UGT2B15 is affected by (+)-catechin [PMID 35868516]; 17beta-estradiol [PMID 16690804, 19619570, 20823114, 23524099]; 17beta-hydroxy-5alpha-androstan-3-one [PMID 16690804]; 2,3,7,8-tetrachlorodibenzodioxine [PMID 19619570, 21215274, 21296121, 21724226, 33387578]; 4-methylumbelliferone [PMID 26875642]; Aroclor 1254 [PMID 17851650]; Butylparaben [PMID 23524099]; L-ascorbic acid [PMID 17639512]; Licochalcone A [PMID 26875642]; N-Nitrosopyrrolidine [PMID 32234424]; O-methyleugenol [PMID 32234424]; Resveratrol [PMID 19167446]; aflatoxin B1 [PMID 27153756, 32234424]; aflatoxin M1 [PMID 30928695]; androsterone [PMID 33290829]; atazanavir sulfate [PMID 33819548]; benzo[a]pyrene [PMID 27901495]; beta-naphthoflavone [PMID 22258563]; bilirubin IXalpha [PMID 15334623]; bisphenol A [PMID 23524099, 30373036, 31601247]; bucladesine [PMID 20823114]; butanal [PMID 26079696]; caffeic acid [PMID 35868516]; calcitriol [PMID 21592394]; carbamazepine [PMID 17112801].
UGT2B15 is affected by chenodeoxycholic acid [PMID 33819548]; chlorogenic acid [PMID 35868516]; coumestrol [PMID 19167446]; cycloheximide [PMID 16690804]; cyclosporin A [PMID 27989131, 33819548]; cylindrospermopsin [PMID 30905859]; deoxycholic acid [PMID 33819548]; diclofenac [PMID 15334623]; equol [PMID 16865672]; flunitrazepam [PMID 15334623]; formaldehyde [PMID 23649840]; fulvestrant [PMID 16690804]; galangin [PMID 35063619]; genistein [PMID 16690804, 16865672, 23524099]; glycochenodeoxycholic acid [PMID 33819548]; glycocholic acid [PMID 33819548]; glycodeoxycholic acid [PMID 33819548]; medroxyprogesterone acetate [PMID 20823114]; morin [PMID 35063619]; nefazodone [PMID 33819548]; obeticholic acid [PMID 27939613]; osimertinib [PMID 34044055]; p-Coumaric acid [PMID 35868516]; p-coumaric acid [PMID 35868516]; paracetamol [PMID 21420995, 29067470, 33819548].
UGT2B15 is affected by perfluorononanoic acid [PMID 32588087]; phenobarbital [PMID 7574722, 8399210, 19084549, 19159669, 22258563, 35881160]; phloretin [PMID 35868516]; phlorizin [PMID 35868516]; procyanidin B2 [PMID 35868516]; pterostilbene [PMID 31812603]; quercetin [PMID 17639512]; silibinin [PMID 15155549]; silicon dioxide [PMID 25895662]; sodium arsenite [PMID 29301061]; testosterone [PMID 21592394]; theophylline [PMID 16083514]; valproic acid [PMID 29154799, 29501571].
UGT2B15 is in a complex with AR.